MNXR168196: molybdenum cofactor sulfurtransferase

Reaction: Mo-molybdopterin (MNXM1104368) + AH2 (MNXM1105763) + L-cysteine (MNXM738068) = L-alanine (MNXM1105732) + A (MNXM35) + thio-Mo-molybdopterin (MNXM570908) + H2O (WATER)
Not balanced or not checked.
Compounds:
- Mo-molybdopterin (MNXM1104368; chebi:71302), C10H10MoN5O9PS2, charge -4, SMILES NC1=NC2=C(N[C@H]3C4=C(S[Mo-](=O)(=O)([O-])S4)[C@@H](COP(=O)([O-])[O-])O[C@H]3N2)C(=O)N1
- AH2 (MNXM1105763; chebi:17499), H4*, charge 0, SMILES [H][*]([H])([H])[H]
- L-cysteine (MNXM738068; chebi:35235), C3H7NO2S, charge 0, SMILES [NH3+][C@@H](CS)C(=O)[O-]
- L-alanine (MNXM1105732; chebi:57972), C3H7NO2, charge 0, SMILES C[C@H]([NH3+])C(=O)[O-]
- A (MNXM35; chebi:13193), H4*, charge 0, SMILES [H][*]([H])([H])[H]
- thio-Mo-molybdopterin (MNXM570908; chebi:82685), C10H10MoN5O8PS3, charge -4, SMILES NC1=NC2=C(N[C@H]3C4=C(S[Mo-](=O)([O-])(=S)S4)[C@@H](COP(=O)([O-])[O-])O[C@H]3N2)C(=O)N1
- H2O (WATER; mnx:WATER), H2O, charge 0, SMILES [H]O[H]
EC numbers: 2.8.1.9 (molybdenum cofactor sulfurtransferase)

The same reaction in each source database:
- Rhea 42636: Mo-molybdopterin + L-cysteine + AH2 = thio-Mo-molybdopterin + L-alanine + A + H2O
